3-O-(6-O-alpha-D-Xylosylphospho-alpha-D-mannopyranosyl)-alpha-D-mannopyranose (cpd21019) in ModelSEED biochemistry

formula C17H30O18P, charge -1, mass 554.0; SMILES O=P([O-])(OC[C@H]1O[C@H](O[C@@H]2[C@H](O)[C@@H](O)O[C@H](CO)[C@H]2O)[C@@H](O)[C@@H](O)[C@@H]1O)O[C@H]1OC[C@@H](O)[C@H](O)[C@H]1O; InChIKey VKSIIEJIUCAGDU-INGYFCGZSA-M

Synonyms: 3-O-(6-O-alpha-D-xylosylphospho-alpha-D-mannopyranosyl)-D-mannopyranose; 3-O-(6-O-alpha-D-xylosylphospho-alpha-D-mannopyranosyl)-alpha-D-mannopyranose anion; alpha-D-xylosyl-1-phosphate-6-(alpha-D-mannopyranosyl-(1,3)-alpha-D-mannopyranose

KEGG C19774; MetaCyc CPD-12790; ChEBI 61665

Formed in:
- UDP-xylose + 3-O-alpha-D-Mannopyranosyl-alpha-D-mannopyranose <=> H+ + UMP + 3-O-(6-O-alpha-D-Xylosylphospho-alpha-D-mannopyranosyl)-alpha-D-mannopyranose (rxn16486, EC 2.7.8.32)
- H2O [inside] + ATP [inside] + 3-O-(6-O-alpha-D-Xylosylphospho-alpha-D-mannopyranosyl)-alpha-D-mannopyranose [outside] => ADP [inside] + Phosphate [inside] + H+ [inside] + 3-O-(6-O-alpha-D-Xylosylphospho-alpha-D-mannopyranosyl)-alpha-D-mannopyranose [inside] (rxn18503, EC 3.6.3.18)